# DPM2, dolichyl-phosphate mannosyltransferase polypeptide 2, regulatory subunit (Macaca mulatta)

Lipid-related gene in the LIPID MAPS Proteome Database (LMP014032). Gene ID 698709. UniProt H9EXG6.

Alternate names: dolichol phosphate-mannose biosynthesis regulatory protein;
Map Location: chromosome:15
KEGG pathways: Glycosylphosphatidylinositol(GPI)-anchor biosynthesis; Metabolic pathways; N-Glycan biosynthesis
GO process: macromolecule biosynthetic process (IEA)
GO component: integral component of endoplasmic reticulum membrane (IEA)
Domains: Dolichol phosphate-mannose biosynthesis regulatory